SPP41 (SGD:S000002872)
GO-CAM causal activity model. Organism: Saccharomyces cerevisiae S288C.

Annotated activities:
- SPP41 acts in negative regulation of gene expression (input PRP4) [PMID 8005438]
- SPP41 acts in negative regulation of gene expression (input PRP3) [PMID 8005438]
- SPP41 has no recorded molecular function [GO_REF:0000015]
Other statements:
- SPP41 (located in cytosol) [PMID 22932476]
- SPP41 (located in nucleus) [PMID 22932476]